Rock1 (MGI:MGI:107927)
GO-CAM causal activity model. Organism: Mus musculus.

Annotated activities:
- Rock1 acts causally upstream of or within Rho protein signal transduction [sequence orthology: PMID 18332105]
- Rock1 acts causally upstream of or within bleb assembly (occurs in osteoblast) [mutant phenotype: PMID 17135244]
- Rock1 acts causally upstream of or within regulation of actin filament-based process [genetic interaction: PMID 21685893]
- Rock1 acts causally upstream of or within apical constriction [genetic interaction: PMID 21685893]
- Rock1 acts causally upstream of or within negative regulation of neuron apoptotic process (occurs in spinal cord) [mutant phenotype: PMID 15071095]
- Rock1 acts causally upstream of or within actin cytoskeleton organization [genetic interaction: PMID 16249236]